# PSY2

Organism: Saccharomyces cerevisiae S288C
Source: Gene Ontology annotations (SGD)

Targets (1):
- RAD53 (S000006074), serine/threonine/tyrosine protein kinase RAD53: target of protein phosphatase regulator activity, direct assay, PMID 17517611

Regulator gene: S000005145, Psy2p
